MNXR175053: xenobiotic-transporting ATPase

Reaction: neopentalenolactone D [side 1] + H(+) [side 2] + ADP [side 2] + phosphate [side 2] = neopentalenolactone D [side 2] + ATP [side 2] + H2O [side 2]
Mass and charge balanced. Transport between compartments.
Compounds:
- neopentalenolactone D (MNXM12449; chebi:70859), C15H19O4, charge -1, SMILES C[C@@H]1OC(=O)C[C@H]2C(C(=O)[O-])=C[C@@H]3CC(C)(C)C[C@]312
- H(+) (MNXM1; mnx:PROTON), H, charge 1, SMILES [H+]
- ADP (MNXM40333; chebi:456216), C10H12N5O10P2, charge -3, SMILES NC1=NC=NC2=C1N=CN2[C@@H]1O[C@H](COP(=O)([O-])OP(=O)([O-])[O-])[C@@H](O)[C@H]1O
- phosphate (MNXM9; chebi:43474), HO4P, charge -2, SMILES [H]OP(=O)([O-])[O-]
- ATP (MNXM3; chebi:30616), C10H12N5O13P3, charge -4, SMILES NC1=NC=NC2=C1N=CN2[C@@H]1O[C@H](COP(=O)([O-])OP(=O)([O-])OP(=O)([O-])[O-])[C@@H](O)[C@H]1O
- H2O (WATER; mnx:WATER), H2O, charge 0, SMILES [H]O[H]
EC numbers: 3.6.3.44 (Transferred entry: 7.6.2.2)

The same reaction in each source database:
- ModelSEED rxn18750 (xenobiotic-transporting ATPase; 3.6.3.44-RXN.ce.metaexp.CPD-13623_CPD-13623; ATP phosphohydrolase (steroid-exporting); ATP phosphohydrolase (xenobiotic-exporting); MDR protein; P-glycoprotein; PDR protein; multidrug-resistance protein; pleiotropic-drug-resistance protein; steroid-transporting ATPase): H2O [inside] + ATP [inside] + neopentalenolactone D [inside] = ADP [inside] + Phosphate [inside] + H+ [inside] + neopentalenolactone D [outside]
